# NrdR regulon

Organism: Gluconacetobacter diazotrophicus PAl 5
Source: RegPrecise 3
Regulator type: Transcription factor
Regulation mode: repressor
Size: 3 genes in 2 operons
Method: comparative genomics reconstruction; positions are relative to the first gene's start codon

Regulated operons:
- nrdA-nrdB. Site: CCGCGATATGTAGGGG at -79 (score 4.9). Genes: nrdA (Gdia_0051): Ribonucleotide reductase of class Ia (aerobic), alpha subunit (EC 1.17.4.1); nrdB (Gdia_0052): Ribonucleotide reductase of class Ia (aerobic), beta subunit (EC 1.17.4.1).
- nrdJ. Site: CCACAATATACAGTGG at -78 (score 5.2). Genes: nrdJ (Gdia_1112): Ribonucleotide reductase of class II (coenzyme B12-dependent) (EC 1.17.4.1).

Biological process: Deoxyribonucleotide biosynthesis
Effector: Deoxyribonucleotides
Regulator family: NrdR
Regulator locus tag: Gdia_3535
Regulog: NrdR - Rhodospirillales
